Multidrug resistance-associated protein 1 (ABCC1, UniProt P33527)

Organism: Homo sapiens

Function
Mediates export of organic anions and drugs from the cytoplasm. Mediates ATP-dependent transport of glutathione and glutathione conjugates, leukotriene C4, estradiol-17-beta-o- glucuronide, methotrexate, antiviral drugs and other xenobiotics. Confers resistance to anticancer drugs. Hydrolyzes ATP with low efficiency

Transport
Acetaminophen cystein [Liver, Cytoplasm] + Water [Liver, Cytoplasm] + Adenosine triphosphate [Liver, Cytoplasm] => Acetaminophen cystein [Extracellular Space] + Phosphate [Liver, Cytoplasm] + Adenosine diphosphate [Liver, Cytoplasm]; enzyme in Liver, Hepatocyte, Cell Membrane